Complex: Elongasome complex
Organism: Escherichia coli K-12
Complex Portal accession: CPX-5718
Also called: Rod complex; Longitudinal peptidoglycan synthesis complex

Mediates the process of cell elongation and the maintenance of rod-shaped cell morphology by orchestrating the synthesis and insertion of peptidoglycan into the cylindrical part of the cell wall.

Properties: MreB polymerizes into short filaments that rotate around the cylindrical part of the cell which are believed to drive the topography of the insertion of peptidoglycan into the lateral wall

Gene Ontology: plasma membrane (GO:0005886); peptidoglycan biosynthetic process (GO:0009252); regulation of cell shape (GO:0008360); serine-type D-Ala-D-Ala carboxypeptidase activity (GO:0009002); peptidoglycan glycosyltransferase activity (GO:0008955)

Components:
1. mrcA (Penicillin-binding protein 1A, UniProt P02918)
2. mreB (Cell shape-determining protein MreB, UniProt P0A9X4)
3. mrdB (Peptidoglycan glycosyltransferase MrdB, UniProt P0ABG7)
4. mreD (Rod shape-determining protein MreD, UniProt P0ABH4)
5. mrdA (Peptidoglycan D,D-transpeptidase MrdA, UniProt P0AD65)
6. mreC (Cell shape-determining protein MreC, UniProt P16926)
7. rodZ (Cytoskeleton protein RodZ, UniProt P27434)

EC: 2.4.1.129, 3.4.16.4
Rhea reactions: RHEA:23708
Evidence: biological system reconstruction evidence based on inference from background scientific knowledge used in manual assertion (ECO:0005547)
References: PMID 31915748